Reaction: (2E)-geranylhydroquinone (MNXM3603) = 3-geranyl-4-hydroxybenzoate (MNXM3841)
Not balanced or not checked.
Compounds:
- (2E)-geranylhydroquinone (MNXM3603; chebi:24233), C16H22O2, charge 0, SMILES CC(C)=CCC/C(C)=C/CC1=C(O)C=CC(O)=C1
- 3-geranyl-4-hydroxybenzoate (MNXM3841; chebi:60878), C17H21O3, charge -1, SMILES CC(C)=CCC/C(C)=C/CC1=C(O)C=CC(C(=O)[O-])=C1

The same reaction in each source database:
- KEGG: Geranyl-hydroxybenzoate <=> Geranylhydroquinone
- ModelSEED: Geranyl-hydroxybenzoate = Geranylhy droquinone

Names: R09041

Source identifiers: KEGG R09041, ModelSEED rxn15911
MetaNetX MNXR112493
